ethene biosynthesis IV (engineered)

Source: MetaCyc pathway diagram

Identifier: PWY-7126

Processes:
1. H2O + NAD+ + glu <=> NADH + H+ + ammonium + 2-oxoglutarate
   catalysed by: glutamate dehydrogenase (NAD-dependent); GdhA (needs or is activated by leu, his, trp, arg, met, phe, asn, ser, val, tyr, asp, cys, gln, lys, ile, gly, thr, ala) (inhibited by 2-oxoglutarate, (S)-malate, glutarate, succinate, adipate, fumarate, NADH, oxaloacetate, hydroxylamine, NADP+, glu); YDL215C; glutamate dehydrogenase; GdhA
2. 2-oxoglutarate + arg + O2 => CO2 + H+ + succinate + guanidinium + H2O + (S)-1-pyrroline-5-carboxylate
3. 2-oxoglutarate + O2 + 2 H+ => 3 CO2 + ethene + H2O
   catalysed by: Efe (needs or is activated by Fe2+) (inhibited by EDTA, 5,5'-dithio-bis-2-nitrobenzoate, tiron)
